Pathway figure: Transport-dependent mechanisms of mitochondrial maintenance
Paper: Axonal Transport and Mitochondrial Function in Neurons. Amrita Mandal, et al. Front Cell Neurosci. 2019;13:373. PMC6696875, FIGURE 1

Caption: Transport-dependent mechanisms of mitochondrial maintenance. (1) mRNAs are transported to various regions of the neuron for local translation of mitochondrial proteins. (A) mRNA transported to mitochondria can be translated for local use, such as in dendritic spines during synaptic remodeling. Mitochondria are thought to generate energy for local translation. (B) Local translation of mitochondrial proteins from mRNA transported on late endosomes (LE) that pause on a mitochondria in axons has been demonstrated. (C) Polyribosomes containing mRNAs important for mitochondrial function are found in the pre-synaptic terminal of photoreceptors, indicating active transport of the mRNAs to this site. (2) After either local protein synthesis from transported mRNAs or protein transport to mitochondria, proteins must be imported into the organelle. Four major types of mitochondrial protein import exist: Pre-sequence pathway (red) primarily for matrix proteins; Intermembrane space (IMS) protein transport pathway (blue) important for cysteine-rich IMS proteins; Carrier protein pathway (green) for transmembrane proteins in the inner membrane; and the Outer membrane (OM) β-barrel protein import pathway (brown) for transmembrane proteins destined for the OM. TOM, translocase of the outer membrane; TIM, translocase of the inner membrane; SAM, sorting and assembly machinery; PAM, pre-sequence translocase associated motor; MIA, mitochondrial intermembrane space import and assembly machinery; OM, Outer membrane; IM, Inner membrane; IMS, Inner membrane space. Yellow-red shaded line indicates microtubule in panels A,B. (3) Mitochondria undergo continuous cycles of fusion and fission to help replenish the organelle. Fusion with younger mitochondria (green) which move in the anterograde direction from the cell body is thought to replenish proteins and lipids important for mitochondrial survival. Mitochondrial fission has been postulated to remove damaged mitochondrial components for degradation (red). Mitochondria are targeted for mitophagy after fission through phosphorylation (P) dependent events.
